Proposed nucleoside sugar biosynthetic pathway of G
Reconstruction and Analysis of a Genome-Scale Metabolic Model of Ganoderma lucidum for Improved Extracellular Polysaccharide Production. Zhongbao Ma, et al. Front Microbiol. 2018;9:3076. PMC6298397, F6

Proposed nucleoside sugar biosynthetic pathway of G. lucidum based on model iZBM1060 (detailed information on enzyme information and reactions are presented in Supplementary Table ).
